Caption: The brief procedure for synthesis of 5‐PAHSA
Paper: A novel palmitic acid hydroxy stearic acid (5‐PAHSA) plays a neuroprotective role by inhibiting phosphorylation of the m‐TOR‐ULK1 pathway and regulating autophagy. Jian‐tao Wang, et al. CNS Neurosci Ther. 2021 Apr;27(4):484-496. PMC7941174, FIGURE 1
Pathway figure: Brief procedure for synthesis of 5‐PAHSA
